Type: protein
Organism: Homo sapiens

Targets:
1. [this protein] up-regulates Fibrinolysis (phenotype) (indirect). PMID 1447176
2. [this protein] up-regulates the activity of F2R by cleavage at Lys32, Arg41. PMID 10978167
3. [this protein] up-regulates the activity of PLAT by cleavage at Arg310. PMID 1447176
4. [this protein] down-regulates the activity of APOH by cleavage at Lys336. PMID 9596664
5. [this protein] down-regulates the activity of F2R by cleavage at Lys76, Arg70. PMID 10978167

Regulator: PLG
Identifier: P00747
Protein name: Plasminogen